L10_leader regulon
Streptococcus suis 05ZYH33, RegPrecise 3

Biological process: Ribosome biogenesis
Regulator family: RF00557
Regulog: L10_leader - Streptococcaceae
Regulator type: RNA regulatory element
Size: 2 genes in 1 operons
Method: comparative genomics reconstruction; positions are relative to the first gene's start codon

Regulated operons:
- rplJ-rplL. Element: GGAGGTTTGAAAAAA... at -126 (score 74.5). Genes: rplJ (SSU05_0984): LSU ribosomal protein L10p (P0); rplL (SSU05_0983): LSU ribosomal protein L7/L12 (P1/P2).
